Nin (MGI:MGI:105108)
GO-CAM causal activity model. Organism: Mus musculus.

Annotated activities:
- Nin has microtubule minus-end binding; occurs in fibroblast [PMID 10934040]
- Nin acts causally upstream of or within centrosome localization (occurs in neocortex) [PMID 19829375]
- Nin acts causally upstream of or within positive regulation of axonogenesis (occurs in brain) [PMID 25741725]
- Nin acts causally upstream of or within positive regulation of neuron differentiation (occurs in brain) [PMID 27565344]
- Nin acts causally upstream of or within microtubule anchoring at centrosome [PMID 15784680]
- Nin acts causally upstream of or within corpus callosum morphogenesis (occurs in brain) [PMID 25741725]
- Nin acts causally upstream of or within negative regulation of protein localization to centrosome (occurs in brain; input Dctn1) [PMID 27565344]
- Nin acts causally upstream of or within centrosome-templated microtubule nucleation [PMID 15784680]
- Nin acts causally upstream of or within corticospinal tract morphogenesis (occurs in brain) [PMID 25741725]
- Nin acts causally upstream of or within negative regulation of protein localization to centrosome (occurs in brain; input Nin) [PMID 27565344]
- Nin acts causally upstream of or within collateral sprouting (occurs in brain) [PMID 25741725]
- Nin acts causally upstream of or within mitotic spindle organization (occurs in nucleus) [PMID 27565344]
- Nin has protein binding; input Cep120 [PMID 17920017]
Other statements:
- Nin (located in apical part of cell (part of epithelial cell; part of embryo)) [PMID 19841136]
- Nin (located in axon) [PMID 25741725]
- Nin (located in axonal growth cone) [PMID 25741725]
- Nin (located in centriole) [PMID 24469809]
- Nin (located in centrosome (part of embryo; part of epithelial cell)) [PMID 19841136]
- Nin (located in centrosome (part of fibroblast)) [PMID 10934040]
- Nin (located in centrosome) [PMID 27565344]
- Nin (located in cytoplasmic microtubule (part of hippocampal neuron)) [PMID 27565344]
- Nin (located in cytosol (part of neuron)) [PMID 27565344]
- Nin (located in dendrite) [PMID 25741725]
- Nin (located in mitotic spindle pole (part of fibroblast)) [PMID 25220058]
- Nin (located in pericentriolar material) [GO_REF:0000008]
- Nin (located in plasma membrane (part of yolk sac)) [PMID 19841136]
- Nin (located in spindle pole) [PMID 18331714]
- Nin (part of ciliary transition fiber (part of fibroblast)) [PMID 24947469]
- Nin (part of ciliary transition fiber (part of kidney collecting duct cell)) [PMID 25564561]
- Nin (part of ciliary transition fiber) [PMID 23955340]